Uaca: innate immunity interactions
Curated in InnateDB. Organism: Mus musculus.

- Uaca interacts with Lgals3 (physical association). two hybrid, PMID 14961764; affinity chromatography technology, PMID 14961764